MNXR151736: L-phenylalanine,tetrahydrobiopterin:oxygen oxidoreductase(4-hydroxylating)

Reaction: (6R)-L-erythro-5,6,7,8-tetrahydrobiopterin + O2 + L-phenylalanine = (4aS,6R)-4a-hydroxy-L-erythro-5,6,7,8-tetrahydrobiopterin + L-tyrosine
Mass and charge balanced.
EC numbers: 1.14.16.1 (phenylalanine 4-monooxygenase)

The same reaction in each source database:
- KEGG R07211 (L-phenylalanine,tetrahydrobiopterin:oxygen oxidoreductase(4-hydroxylating)): L-Phenylalanine + Tetrahydrobiopterin + Oxygen <=> L-Tyrosine + 4a-Hydroxytetrahydrobiopterin
- Rhea 20273: (6R)-L-erythro-5,6,7,8-tetrahydrobiopterin + L-phenylalanine + O2 = (4aS,6R)-4a-hydroxy-L-erythro-5,6,7,8-tetrahydrobiopterin + L-tyrosine
- ModelSEED rxn04989 (L-phenylalanine,tetrahydrobiopterin:oxygen oxidoreductase(4-hydroxylating); L-phenylalanine,tetrahydrobiopterin:oxygen; R07211; oxidoreductase(4-hydroxylating)): O2 + L-Phenylalanine + Tetrahydrobiopterin = L-Tyrosine + 4a-Hydroxytetrahydrobiopterin
- ModelSEED rxn42194: O2 + L-Phenylalanine + Tetrahydrobiopterin = L-Tyrosine + 4alpha-hydroxy-5,6,7,8-tetrahydrobiopterin
- VMH PHETHPTOX2: O2 + 5,6,7,8-tetrahydrobiopterin + L-phenylalanine => L-tyrosine + 4a-hydroxytetrahydrobiopterin
